# Scribble cell polarity complex, DLG5-LLGL1-SCRIB variant
Organism: Homo sapiens
Complex Portal accession: CPX-6188
Also called: Scribble/Lgl/Dlg polarity protein complex

Evolutionarily conserved complex that acts as a key regulator of cell polarity and cell shape. It plays a major role in establishment, regulation, and maintenance of apicobasal polarity in epithelial cells. It localizes to the basolateral membrane in epithelial cells and is required for proper localization of the other PDZ protein complexes involved in apicobasal polarity: CRUMBS (CPX-6166, CPX-6167 and CPX-6180) and PAR.

Properties: In humans they exist five DLG (DLG1-5) and two LGL (LLGL1-2) genes.

Gene Ontology: establishment or maintenance of epithelial cell apical/basal polarity (GO:0045197); adherens junction (GO:0005912)

Components:
1. SCRIB (Protein scribble homolog, UniProt Q14160)
2. LLGL1 (Lethal(2) giant larvae protein homolog 1, UniProt Q15334)
3. DLG5 (MAGUK scaffold protein DLG5, UniProt Q8TDM6)

Evidence: biological system reconstruction evidence based on inference from background scientific knowledge used in manual assertion (ECO:0005547)
References: PMID 32411799, PMID 23397623, PMID 28169360, PMID 32697665